Organism: Streptomyces avermitilis (strain ATCC 31267 / DSM 46492 / JCM 5070 / NBRC 14893 / NCIMB 12804 / NRRL 8165 / MA-4680)

Sub-pathway: heme O from protoheme
Step 1 of 1: Protoheme IX farnesyltransferase, gene ctaB (SAV_6316), UniProt Q829U3, EC 2.5.1.141
  heme b + (2E,6E)-farnesyl diphosphate + H2O = Fe(II)-heme o + diphosphate [RHEA:28070]
  Location: Cell membrane; Multi-pass membrane protein
  Evidence for the pathway: by sequence model

Pathway: heme O biosynthesis (porphyrin-containing compound metabolism) in Streptomyces avermitilis (strain ATCC 31267 / DSM 46492 / JCM 5070 / NBRC 14893 / NCIMB 12804 / NRRL 8165 / MA-4680).
